Pathway: Amino-acid metabolism
Organism: Enterococcus faecium (Streptococcus faecium)

Class: Amino-acid metabolism

Member: L-tyrosine decarboxylase, gene tdc, UniProt A0A481NV25, EC 4.1.1.25, 4.1.1.-
  L-tyrosine + H(+) => tyramine + CO2 [RHEA:14345] PMID:30659181
  L-dopa + H(+) => dopamine + CO2 [RHEA:12272] PMID:30659181
  Cofactors: pyridoxal 5'-phosphate
  Regulation: Levodopa decarboxylation is not inhibited by carbidopa, benserazide, and methyldopa, that are three human L-dopa decarboxylase inhibitors.
  Function: Catalyzes the decarboxylation of L-tyrosine to produce tyramine (PubMed:30659181). Plays a role in acid resistance since tyramine production via tyrosine decarboxylation appears to provide a cytosolic pH maintenance mechanism that helps the bacterium cope with acid stress such as that encountered in gastrointestinal tract (GIT) environments. Therefore, may contribute to the colonization of the human GIT by E.faecium (By similarity).
  Function: Also involved in drug metabolism, being able to catalyze decarboxylation of levodopa (L-dopa) to dopamine. In gut microbiota this enzyme is in fact exclusively responsible for the decarboxylation of levodopa, and thus reduces in situ levels of levodopa in the treatment of Parkinson's disease. It was shown that abundance of bacterial tyrosine decarboxylase in the proximal small intestine - the primary site of levodopa absorption - contributes to interindividual variation in drug efficacy and can explain the requirement for an increased dosage regimen of levodopa treatment in Parkinson's disease patients.
  Evidence for the pathway: curator inference (PMID:30659181)
